An enzyme

The enzyme described above: Transferred to 4.2.2.18
EC 2.4.1.93
Class: Transferases > Glycosyltransferases > Hexosyltransferases

[Comment]
  Transferred entry: inulin fructotransferase (depolymerizing, difructofuranose-1,2':2,3'-dianhydride-forming). Now EC 4.2.2.18, inulin fructotransferase (DFA-III-forming). The enzyme was wrongly classified as a transferase rather than a lyase

[History]
  EC 2.4.1.93 created 1976, deleted 2004
